Adenylate cyclase type 8 (gene ADCY8, UniProt P40145, HMDBP00708, locus 8q24); also called ATP pyrophosphate-lyase 8, Adenylate cyclase type VIII, Adenylyl cyclase 8, Ca(2+)/calmodulin-activated adenylyl cyclase, AC8

Organism: Homo sapiens
EC: 4.6.1.1
Location: Membrane; Multi-pass membrane protein
General function: Involved in phosphorus-oxygen lyase activity
Specific function: This is a membrane-bound, calcium-stimulable adenylyl cyclase. May be involved in learning, in memory and in drug dependence (By similarity).
Domains: DUF1053 (PF06327), Guanylate_cyc (PF00211)

Reactions
reaction R00089 (experimental data)
reaction R00434 (experimental data)

Pathways
Bile secretion (map04976); Calcium signaling pathway (map04020); Chemokine signaling pathway (map04062); Cholinergic synapse (map04725); Circadian entrainment (map04713); Dilated cardiomyopathy (map05414); GABAergic synapse (map04727); Gap junction (map04540); Gastric acid secretion (map04971); Glutamatergic synapse (map04724); GnRH signaling pathway (map04912); Human T-cell leukemia virus 1 infection (map05166); Insulin secretion (map04911); Long-term potentiation (map04720); Melanogenesis (map04916); Morphine addiction (map05032); Oocyte meiosis (map04114); Pancreatic secretion (map04972); Progesterone-mediated oocyte maturation (map04914); Purine metabolism (map00230); Retrograde endocannabinoid signaling (map04723); Salivary secretion (map04970); Taste transduction (map04742); Vascular smooth muscle contraction (map04270)

Associated metabolites
Calcium; Magnesium; Cyclic AMP; Pyruvic acid; Pyrophosphate; Adenosine triphosphate; NAD; Guanosine triphosphate; Cyclic GMP; NADH; Phosphate

Gene Ontology
Biological process: water transport; synaptic transmission; long-term memory; fibroblast growth factor receptor signaling pathway; epidermal growth factor receptor signaling pathway; nerve growth factor receptor signaling pathway; energy reserve metabolic process; transmembrane transport; cellular response to glucagon stimulus; activation of phospholipase C activity; activation of protein kinase A activity; adenylate cyclase-activating G-protein coupled receptor signaling pathway; adenylate cyclase-inhibiting G-protein coupled receptor signaling pathway; learning or memory; cAMP-mediated signaling
Cellular component: intracellular; plasma membrane; integral to membrane
Component: intrinsic to membrane; integral to membrane; membrane part; cell part
Function: phosphorus-oxygen lyase activity; adenylate cyclase activity; cyclase activity; lyase activity; catalytic activity
Molecular function: ATP binding; calcium- and calmodulin-responsive adenylate cyclase activity; metal ion binding
Process: metabolic process; nitrogen compound metabolic process; cellular nitrogen compound metabolic process; nucleobase, nucleoside, nucleotide and nucleic acid metabolic process; nucleobase, nucleoside and nucleotide metabolic process; nucleoside phosphate metabolic process; nucleotide metabolic process; intracellular signaling pathway; signaling; signaling pathway; nucleoside monophosphate metabolic process; nucleoside monophosphate biosynthetic process; cyclic nucleotide biosynthetic process

References
PMID 16959974, PMID 8076676, PMID 1715695